Reaction: H2O + Vinylacetate <-> Acetate + Polyvinyl alcohol (SABIO-RK)
MetaNetX Reaction: MNXR144408

Alicyclobacillus acidocaldarius: carboxylesterase (EC 3.1.1.1), Q7SIG1. Source: Substrate specificity and kinetic properties of enzymes belonging to the hormone-sensitive lipase family: comparison with non-lipolytic and lipolytic carboxylesterases (PMID 16325466).
  Vinylacetate + H2O => Acetate + Polyvinyl alcohol; pH 7, 25 °C; kcat 110 s^-1, Km(Vinylacetate) 0.0025 M
Archaeoglobus fulgidus: carboxylesterase (EC 3.1.1.1), AF_1716 (O28558). Source: Substrate specificity and kinetic properties of enzymes belonging to the hormone-sensitive lipase family: comparison with non-lipolytic and lipolytic carboxylesterases (PMID 16325466).
  Vinylacetate + H2O => Polyvinyl alcohol + Acetate; pH 7, 25 °C; Km(Vinylacetate) 0.004 M, kcat 50 s^-1
Aspergillus niger: carboxylesterase (EC 3.1.1.1), estA (Q6ED33). Source: Substrate specificity and kinetic properties of enzymes belonging to the hormone-sensitive lipase family: comparison with non-lipolytic and lipolytic carboxylesterases (PMID 16325466).
  H2O + Vinylacetate => Acetate + Polyvinyl alcohol; pH 7, 25 °C; Km(Vinylacetate) 0.003 M, kcat 400 s^-1
Bacillus subtilis: carboxylesterase (EC 3.1.1.1), lipA (O32129). Source: Substrate specificity and kinetic properties of enzymes belonging to the hormone-sensitive lipase family: comparison with non-lipolytic and lipolytic carboxylesterases (PMID 16325466).
  Vinylacetate + H2O => Acetate + Polyvinyl alcohol; pH 7, 25 °C; kcat 100 s^-1, Km(Vinylacetate) 0.28 M
Cavia porcellus: carboxylesterase (EC 3.1.1.1), PNLIPRP2 (P81139). Source: Substrate specificity and kinetic properties of enzymes belonging to the hormone-sensitive lipase family: comparison with non-lipolytic and lipolytic carboxylesterases (PMID 16325466).
  H2O + Vinylacetate => Acetate + Polyvinyl alcohol; tissue pancreas; pH 7, 25 °C; Km(Vinylacetate) 0.295 M, kcat 70 s^-1
Fusarium solani: carboxylesterase (EC 3.1.1.1). Source: Substrate specificity and kinetic properties of enzymes belonging to the hormone-sensitive lipase family: comparison with non-lipolytic and lipolytic carboxylesterases (PMID 16325466).
  Vinylacetate + H2O => Acetate + Polyvinyl alcohol; recombinant; pH 7, 25 °C; kcat 240 s^-1, Km(Vinylacetate) 0.14 M
Homo sapiens: carboxylesterase (EC 3.1.1.1), PNLIP (P16233). Source: Substrate specificity and kinetic properties of enzymes belonging to the hormone-sensitive lipase family: comparison with non-lipolytic and lipolytic carboxylesterases (PMID 16325466).
  Vinylacetate + H2O => Acetate + Polyvinyl alcohol; tissue pancreas; pH 7, 25 °C; Km(Vinylacetate) 0.315 M, kcat 170 s^-1
Homo sapiens: carboxylesterase (EC 3.1.1.1), LIPE (Q05469). Source: Substrate specificity and kinetic properties of enzymes belonging to the hormone-sensitive lipase family: comparison with non-lipolytic and lipolytic carboxylesterases (PMID 16325466).
  Vinylacetate + H2O => Polyvinyl alcohol + Acetate; recombinant; pH 7, 25 °C; Km(Vinylacetate) 0.17 M, kcat 140 s^-1
Rhizomucor miehei: carboxylesterase (EC 3.1.1.1), P19515. Source: Substrate specificity and kinetic properties of enzymes belonging to the hormone-sensitive lipase family: comparison with non-lipolytic and lipolytic carboxylesterases (PMID 16325466).
  Vinylacetate + H2O => Polyvinyl alcohol + Acetate; pH 7, 25 °C; kcat 950 s^-1, Km(Vinylacetate) 0.12 M
Sus scrofa: carboxylesterase (EC 3.1.1.1), Q29550. Source: Substrate specificity and kinetic properties of enzymes belonging to the hormone-sensitive lipase family: comparison with non-lipolytic and lipolytic carboxylesterases (PMID 16325466).
  H2O + Vinylacetate => Acetate + Polyvinyl alcohol; tissue liver; pH 7, 25 °C; kcat 315 s^-1, Km(Vinylacetate) 0.004 M
Thermomyces lanuginosus: carboxylesterase (EC 3.1.1.1), LIP (O59952). Source: Substrate specificity and kinetic properties of enzymes belonging to the hormone-sensitive lipase family: comparison with non-lipolytic and lipolytic carboxylesterases (PMID 16325466).
  Vinylacetate + H2O => Acetate + Polyvinyl alcohol; pH 7, 25 °C; Km(Vinylacetate) 0.28 M, kcat 455 s^-1